KEGG pathway: C5-Branched dibasic acid metabolism

35 reactions in ModelSEED biochemistry, ordered through shared intermediates.

1. rxn00195 | L-threo-3-Methylaspartate carboxy-aminomethylmutase | L-threo-3-Methylaspartate <=> L-Glutamate | EC 5.4.99.1; dG'0 -1.4 +/- 0.0 kcal/mol (openTECR)
2. rxn02976 | R04269 | 2-Oxoglutarate + L-threo-3-Methylaspartate <=> L-Glutamate + Methyloxaloacetate
3. rxn00736 | methyloxaloacetate carboxy-lyase (2-oxobutanoate-forming) | H+ + Methyloxaloacetate => CO2 + 2-Oxobutyrate | EC 4.1.1.3; dG'0 -3.1 +/- 1.0 kcal/mol (Group contribution)
4. rxn00735 | (2R,3S)-3-methylmalate:NAD+ oxidoreductase | NADH + CO2 + 2-Oxobutyrate <=> NAD + D-erythro-3-Methylmalate | EC 1.1.1.85
5. rxn02751 | R03898 | H2O + Citraconate <=> D-erythro-3-Methylmalate | dG'0 -0.2 +/- 0.7 kcal/mol (eQuilibrator)
6. rxn00234 | (2S)-2-hydroxy-2-methylbutanedioate pyruvate-lyase (acetate-forming) | S-Citramalate <=> Pyruvate + Acetate | EC 4.1.3.22; dG'0 0.9 +/- 0.9 kcal/mol (openTECR)
7. rxn15021 | pyruvate:pyruvate acetaldehydetransferase (decarboxylating) | 2 Pyruvate + H+ => CO2 + (S)-2-Acetolactate | EC 2.2.1.6, 4.1.3.18
8. rxn15383 | (S)-2-Hydroxy-2-methyl-3-oxobutanoate carboxy-lyase | H+ + (S)-2-Acetolactate => CO2 + (R)-Acetoin | EC 4.1.1.5; dG'0 -1.7 +/- 1.1 kcal/mol (Group contribution)
9. rxn00680 | propanoyl-CoA:glyoxylate C-propanoyltransferase (thioester-hydrolysing, 2-carboxyethyl-forming) | CoA + H+ + 2-Hydroxyglutarate <=> H2O + Glyoxalate + Propionyl-CoA | EC 2.3.3.11
10. rxn00682 | L-erythro-3-Methylmalyl-CoA glyoxylate-lyase (propanoyl-CoA-forming) | Glyoxalate + Propionyl-CoA <=> L-erythro-3-Methylmalyl-CoA | EC 4.1.3.24
11. rxn03440 | R05076 | L-erythro-3-Methylmalyl-CoA <=> H2O + Mesaconyl-CoA | EC 4.2.1.148; dG'0 -0.2 +/- 0.5 kcal/mol (eQuilibrator)
12. rxn02624 | R03695 | H2O + Mesaconyl-CoA => CoA + H+ + Mesaconate
13. rxn02623 | R03694 | H2O + Mesaconate <=> L-threo-3-Methylmalate | dG'0 0.8 +/- 0.8 kcal/mol (eQuilibrator)
14. rxn01605 | cis-Aconitate carboxy-lyase | H+ + cis-Aconitate => CO2 + Itaconate | EC 4.1.1.6
15. rxn01731 | Itaconate:CoA ligase (ADP-forming) | ATP + CoA + Itaconate <=> ADP + Phosphate + Itaconyl-CoA | EC 6.2.1.5; dG'0 -0.5 +/- 0.4 kcal/mol (eQuilibrator)
16. rxn01734 | Succinyl-CoA:citramalate CoA-transferase | Succinyl-CoA + Itaconate <=> Succinate + Itaconyl-CoA | EC 2.8.3.20, 2.8.3.7; dG'0 -0.2 +/- 0.4 kcal/mol (eQuilibrator)
17. rxn01805 | (3S)-citramalyl-CoA hydro-lyase (itaconyl-CoA-forming) | L-Citramalyl-CoA <=> H2O + Itaconyl-CoA | EC 4.2.1.56; dG'0 2.2 +/- 0.4 kcal/mol (eQuilibrator)
18. rxn02258 | Succinyl-CoA:citramalate CoA-transferase | Succinyl-CoA + S-Citramalate <=> Succinate + L-Citramalyl-CoA | EC 2.8.3.7; dG'0 -1.1 +/- 0.6 kcal/mol (eQuilibrator)
19. rxn00177 | (3S)-citramalyl-CoA pyruvate-lyase (acetyl-CoA-forming) | L-Citramalyl-CoA <=> Pyruvate + Acetyl-CoA | EC 4.1.3.24, 4.1.3.25; dG'0 3.1 +/- 0.4 kcal/mol (eQuilibrator)
20. rxn02257 | Acetyl-CoA:citramalate CoA-transferase | Acetyl-CoA + S-Citramalate <=> Acetate + L-Citramalyl-CoA | EC 2.8.3.11; dG'0 -2.2 +/- 0.5 kcal/mol (eQuilibrator)
21. rxn02622 | (S)-2-Methylmalate hydro-lyase | S-Citramalate <=> H2O + Mesaconate | EC 4.2.1.34; dG'0 1.0 +/- 0.0 kcal/mol (openTECR)
22. rxn02625 | L-threo-3-Methylaspartate ammonia-lyase | L-threo-3-Methylaspartate <=> NH3 + Mesaconate | EC 4.3.1.2; dG'0 0.8 +/- 0.1 kcal/mol (openTECR)
23. rxn03441 | R05077 | H2O + 4-Hydroxy-4-methylglutamate => NH3 + 2 H+ + Parapyruvate | dG'0 -5.5 +/- 0.6 kcal/mol (eQuilibrator)
24. rxn00004 | 4-hydroxy-4-methyl-2-oxoglutarate pyruvate-lyase (pyruvate-forming) | Parapyruvate <=> 2 Pyruvate | EC 4.1.3.17; dG'0 4.2 +/- 0.6 kcal/mol (eQuilibrator)
25. rxn03443 | R05079 | H2O + 4-Methyl-L-glutamate => NH3 + 4 H+ + 4-Methylene-2-oxoglutarate
26. rxn03442 | R05078 | Parapyruvate <=> H2O + 4-Methylene-2-oxoglutarate | EC 4.2.1.-; dG'0 1.6 +/- 0.5 kcal/mol (eQuilibrator)
27. rxn01956 | 4-Methylene-L-glutamate:ammonia ligase (AMP-forming) | ATP + NH3 + 4-Methylene-L-glutamate <=> PPi + AMP + H+ + 4-Methylene-L-glutamine | EC 6.3.1.7; dG'0 -6.5 +/- 0.6 kcal/mol (eQuilibrator)
28. rxn01957 | 4-Methylene-L-glutamine amidohydrolase | H2O + 4-Methylene-L-glutamine => NH3 + 4-Methylene-L-glutamate | EC 3.5.1.67; dG'0 -3.3 +/- 0.6 kcal/mol (eQuilibrator)
29. rxn01958 | R02713 | 4-Methylene-L-glutamate => 4-Methylene-2-oxoglutarate
30. rxn02749 | (R)-2-Methylmalate hydro-lyase | D-Citramalate <=> H2O + Citraconate | EC 4.2.1.35; dG'0 2.8 +/- 0.0 kcal/mol (openTECR)
31. rxn02750 | R03897 | H2O + Citraconate <=> D-threo-3-Methylmalate | dG'0 -0.2 +/- 0.7 kcal/mol (eQuilibrator)
32. rxn02806 | R03995 | H2O + Parapyruvate => CO2 + 2 H+ + D-Citramalate | dG'0 -28.6 +/- 1.3 kcal/mol (Group contribution)
33. rxn12823 | 2-oxobutanoate:oxygen 2-oxidoreductase (phosphorylating) | O2 + Phosphate + 2-Oxobutyrate => H2O + CO2 + Propionyl phosphate | EC 1.2.3.-; dG'0 -79.9 +/- 1.3 kcal/mol (Group contribution)
34. rxn15092 | propanoyl-CoA:glyoxylate C-propanoyltransferase (thioester-hydrolysing, 2-carboxyethyl-forming) | H2O + Glyoxalate + Propionyl-CoA => CoA + H+ + (R)-2-Hydroxyglutarate | EC 2.3.3.11
35. rxn15093 | propanoyl-CoA:glyoxylate C-propanoyltransferase (thioester-hydrolysing, 2-carboxyethyl-forming) | H2O + Glyoxalate + Propionyl-CoA => CoA + H+ + (S)-2-Hydroxyglutarate | EC 2.3.3.11